Regulon: FabR regulon
Species: Mannheimia succiniciproducens MBEL55E
Database: RegPrecise 3
Biological process: Fatty acid biosynthesis
Effector: Unsaturated acyl-ACP; Unsaturated acyl-CoA
Regulator family: TetR
Regulator locus tag: MS0153
Regulog: FabR - Pasteurellales
Regulator type: Transcription factor
Regulation mode: repressor
Size: 3 genes in 3 operons
Method: comparative genomics reconstruction; positions are relative to the first gene's start codon

Regulated operons:
Operon fabA
  Site: AGCGAACACTTGTTAGCT at -111 (score 5.5)
  fabA (MS1194): 3-hydroxydecanoyl-[acyl-carrier-protein] dehydratase (EC 4.2.1.60)
Operon fabB
  Site: AGCTAACAAATGTAAGTT at -60 (score 4.9)
  fabB (MS1591): 3-oxoacyl-[acyl-carrier-protein] synthase, KASI (EC 2.3.1.41)
Operon lcfH
  Site: AGCGTACAAATGTAAACT at -44 (score 5.4)
  lcfH (MS2265): putative long-chain-fatty-acid--CoA ligase
